MNXR154641: AMMQLT8 2

Reaction: S-adenosyl-L-homocysteine (MNXM1102167) + MK-8 (MNXM1370053) = S-adenosyl-L-methionine (MNXM1363767) + 2-demethylmenaquinol-8 (MNXM558)
Not balanced or not checked.
Compounds:
- S-adenosyl-L-homocysteine (MNXM1102167; chebi:57856), C14H20N6O5S, charge 0, SMILES NC1=NC=NC2=C1N=CN2[C@@H]1O[C@H](CSCC[C@H]([NH3+])C(=O)[O-])[C@@H](O)[C@H]1O
- MK-8 (MNXM1370053; chebi:205208), C51H72O2, charge 0, SMILES CC(C)=CCCC(C)=CCCC(C)=CCCC(C)=CCCC(C)=CCCC(C)=CCCC(C)=CCCC(C)=CCC1=C(C)C(=O)C2=C(C=CC=C2)C1=O
- S-adenosyl-L-methionine (MNXM1363767; chebi:59789), C15H23N6O5S, charge 1, SMILES C[S+](CC[C@H]([NH3+])C(=O)[O-])C[C@H]1O[C@@H](N2C=NC3=C2N=CN=C3N)[C@H](O)[C@@H]1O
- 2-demethylmenaquinol-8 (MNXM558; chebi:61873), C50H72O2, charge 0, SMILES CC(C)=CCC/C(C)=C/CC/C(C)=C/CC/C(C)=C/CC/C(C)=C/CC/C(C)=C/CC/C(C)=C/CC/C(C)=C/CC1=CC(O)=C2C=CC=CC2=C1O

The same reaction in each source database:
- BiGG AMMQLT8_2 (AMMQLT8 2): S-Adenosyl-L-homocysteine + 3 H+ + Menaquinone 8 = 2-Demethylmenaquinol 8 + S-Adenosyl-L-methionine
